Ligand: SKI II
Type: synthetic organic

Targets:
- delta 4-desaturase, sphingolipid 1 [DEGS1] (inhibitor, inhibition; pKi 6.5; human; PMID 24875537)
- sphingosine kinase 1 [SPHK1] (inhibitor, inhibition; pKi 4.8; human; PMID 20061445)
- sphingosine kinase 1 [SPHK1] (inhibitor, inhibition, family selective; pIC50 6.3; human; PMID 14522923)
- sphingosine kinase 2 [SPHK2] (inhibitor, inhibition; pKi 5.1; human; PMID 22970244)